MFN2 (mitofusin 2)
Signalling relations curated in SPIKE. Organism: Homo sapiens.

- Member of: BAK-MFN2 (complex)
- Interacts with: BAK1 [PMID 19168699]; MARCHF5 (IP) [PMID 16936636]